Regulator: CAD1
Species: Saccharomyces cerevisiae S288C
Database: Saccharomyces Genome Database
Regulator gene: YDR423C, Cad1p

Targets (252):
- YNCB0013W (tQ(UUG)B), tRNA-Gln: microarray RNA expression level
- DEP1 (YAL013W), Rpd3L histone deacetylase complex subunit DEP1: microarray RNA expression level, cellular response to hydrogen peroxide
- NTG1 (YAL015C), bifunctional N-glycosylase/AP lyase NTG1: microarray RNA expression level, cellular response to hydrogen peroxide
- CYC3 (YAL039C), holocytochrome c synthase CYC3: microarray RNA expression level, cellular response to hydrogen peroxide
- GDH3 (YAL062W), glutamate dehydrogenase (NADP(+)) GDH3: microarray RNA expression level, cellular response to hydrogen peroxide
- YAR009C, truncated gag-pol fusion protein: microarray RNA expression level, cellular response to hydrogen peroxide
- HIR1 (YBL008W), Hir1p: chromatin immunoprecipitation-chip
- YBL008W-A, uncharacterized protein: chromatin immunoprecipitation-chip
- POP8 (YBL018C), ribonuclease P: microarray RNA expression level, cellular response to hydrogen peroxide
- HAP3 (YBL021C), Hap3p: microarray RNA expression level, cellular response to hydrogen peroxide
- PIM1 (YBL022C), ATP-dependent Lon protease PIM1: microarray RNA expression level, cellular response to hydrogen peroxide
- MOH1 (YBL049W), Moh1p: microarray RNA expression level, cellular response to hydrogen peroxide
- TOD6 (YBL054W), Tod6p: microarray RNA expression level, cellular response to hydrogen peroxide
- SHP1 (YBL058W), protein phosphatase regulator SHP1: microarray RNA expression level, cellular response to hydrogen peroxide
- SKT5 (YBL061C), Skt5p: microarray RNA expression level, cellular response to hydrogen peroxide
- ROX3 (YBL093C), Rox3p: microarray RNA expression level, cellular response to hydrogen peroxide
- YBL113C, uncharacterized protein: microarray RNA expression level, cellular response to hydrogen peroxide
- GPI18 (YBR004C), GPI-anchor transamidase GPI18: microarray RNA expression level, cellular response to hydrogen peroxide
- RTC2 (YBR147W), cationic amino acid transporter: microarray RNA expression level, cellular response to hydrogen peroxide; microarray RNA expression level
- ICS2 (YBR157C), Ics2p: microarray RNA expression level, cellular response to hydrogen peroxide
- SSE2 (YBR169C), adenyl-nucleotide exchange factor SSE2: microarray RNA expression level, cellular response to hydrogen peroxide
- UBX7 (YBR273C), Ubx7p: microarray RNA expression level, cellular response to hydrogen peroxide
- YCL002C, uncharacterized protein: microarray RNA expression level, cellular response to hydrogen peroxide
- YCR043C, uncharacterized protein: microarray RNA expression level, cellular response to hydrogen peroxide
- BUD23 (YCR047C), 18S rRNA (guanine1575-N7)-methyltransferase: microarray RNA expression level, cellular response to hydrogen peroxide
- YCR102C, uncharacterized protein: microarray RNA expression level
- GPD1 (YDL022W), glycerol-3-phosphate dehydrogenase (NAD(+)) GPD1: microarray RNA expression level
- YDL023C: microarray RNA expression level
- GET3 (YDL100C), guanine nucleotide exchange factor GET3: microarray RNA expression level, cellular response to hydrogen peroxide
- TMA17 (YDL110C), Tma17p: microarray RNA expression level, cellular response to hydrogen peroxide
- RTN2 (YDL204W), Rtn2p: microarray RNA expression level, cellular response to hydrogen peroxide
- DTD1 (YDL219W), D-tyrosyl-tRNA(Tyr) deacylase: microarray RNA expression level, cellular response to hydrogen peroxide
- HBT1 (YDL223C), Hbt1p: microarray RNA expression level, cellular response to hydrogen peroxide
- AAD4 (YDL243C), putative aryl-alcohol dehydrogenase: microarray RNA expression level
- RPS11A (YDR025W), 40S ribosomal protein uS17 RPS11A: microarray RNA expression level, cellular response to hydrogen peroxide
- SSS1 (YDR086C), translocon subunit SSS1: microarray RNA expression level, cellular response to hydrogen peroxide
- VTC5 (YDR089W), Vtc5p: microarray RNA expression level, cellular response to hydrogen peroxide
- RLI1 (YDR091C), Fe-S cluster-binding ribosome biosynthesis protein: microarray RNA expression level, cellular response to hydrogen peroxide
- TMN2 (YDR107C), Tmn2p: microarray RNA expression level, cellular response to hydrogen peroxide
- HSP42 (YDR171W), heat shock protein HSP42: microarray RNA expression level, cellular response to hydrogen peroxide
- HTB1 (YDR224C), histone H2B: microarray RNA expression level, cellular response to hydrogen peroxide
- GLO2 (YDR272W), hydroxyacylglutathione hydrolase GLO2: microarray RNA expression level, cellular response to hydrogen peroxide
- GPI11 (YDR302W), mannose-ethanolamine phosphotransferase GPI11: microarray RNA expression level, cellular response to hydrogen peroxide
- SKP1 (YDR328C), SCF ubiquitin ligase subunit SKP1: microarray RNA expression level, cellular response to hydrogen peroxide
- PAL1 (YDR348C), Pal1p: microarray RNA expression level, cellular response to hydrogen peroxide
- TRP4 (YDR354W), anthranilate phosphoribosyltransferase: microarray RNA expression level, cellular response to hydrogen peroxide
- UTP5 (YDR398W), Utp5p: microarray RNA expression level, cellular response to hydrogen peroxide
- YEL008W, uncharacterized protein: microarray RNA expression level, cellular response to hydrogen peroxide
- NPP2 (YEL016C), nucleotide diphosphatase/phosphodiesterase NPP2: microarray RNA expression level, cellular response to hydrogen peroxide
- AVT2 (YEL064C), Avt2p: microarray RNA expression level, cellular response to hydrogen peroxide
- YEL077C, Y' element ATP-dependent helicase: microarray RNA expression level, cellular response to hydrogen peroxide
- PMI40 (YER003C), mannose-6-phosphate isomerase PMI40: microarray RNA expression level, cellular response to hydrogen peroxide
- SMB1 (YER029C), mRNA splicing protein SMB1: microarray RNA expression level, cellular response to hydrogen peroxide
- CHZ1 (YER030W), Chz1p: microarray RNA expression level, cellular response to hydrogen peroxide
- ARG5,6 (YER069W), bifunctional acetylglutamate kinase/N-acetyl-gamma-glutamyl-phosphate reductase: microarray RNA expression level, cellular response to hydrogen peroxide
- PUP3 (YER094C), proteasome core particle subunit beta 3: microarray RNA expression level, cellular response to hydrogen peroxide
- UBC6 (YER100W), E2 ubiquitin-conjugating protein UBC6: microarray RNA expression level, cellular response to hydrogen peroxide
- DSE1 (YER124C), Dse1p: microarray RNA expression level, cellular response to hydrogen peroxide
- PMD1 (YER132C), Pmd1p: microarray RNA expression level, cellular response to hydrogen peroxide
- SPT2 (YER161C), Spt2p: microarray RNA expression level, cellular response to hydrogen peroxide
- GCG1 (YER163C), gamma-glutamylcyclotransferase: microarray RNA expression level, cellular response to hydrogen peroxide
- IES1 (YFL013C), Ies1p: microarray RNA expression level, cellular response to hydrogen peroxide
- MDJ1 (YFL016C), Mdj1p: microarray RNA expression level, cellular response to hydrogen peroxide
- BUD27 (YFL023W), prefoldin-like protein: microarray RNA expression level, cellular response to hydrogen peroxide
- BST1 (YFL025C), Bst1p: microarray RNA expression level, cellular response to hydrogen peroxide
- LAM5 (YFL042C), Lam5p: microarray RNA expression level, cellular response to hydrogen peroxide
- DAK2 (YFL053W), dihydroxyacetone kinase: microarray RNA expression level, cellular response to hydrogen peroxide
- LOC1 (YFR001W), Loc1p: microarray RNA expression level, cellular response to hydrogen peroxide
- LSB3 (YFR024C-A), Lsb3p: microarray RNA expression level, cellular response to hydrogen peroxide
- RSC8 (YFR037C), Rsc8p: microarray RNA expression level, cellular response to hydrogen peroxide
- SCL1 (YGL011C), proteasome core particle subunit alpha 1: microarray RNA expression level, cellular response to hydrogen peroxide
- CGR1 (YGL029W), Cgr1p: microarray RNA expression level, cellular response to hydrogen peroxide
- DST1 (YGL043W), transcription elongation factor DST1: microarray RNA expression level, cellular response to hydrogen peroxide
- YGL052W: microarray RNA expression level, cellular response to hydrogen peroxide
- YGL088W, uncharacterized protein: microarray RNA expression level, cellular response to hydrogen peroxide
- RRT6 (YGL146C), Rrt6p: microarray RNA expression level
- PEX14 (YGL153W), Pex14p: microarray RNA expression level, cellular response to hydrogen peroxide
- AMS1 (YGL156W), alpha-mannosidase: microarray RNA expression level, cellular response to hydrogen peroxide
- SUA5 (YGL169W), threonylcarbamoyladenylate synthase: microarray RNA expression level, cellular response to hydrogen peroxide
- RTF1 (YGL244W), RNA polymerase-associated protein: microarray RNA expression level, cellular response to hydrogen peroxide
- FZF1 (YGL254W), Fzf1p: microarray RNA expression level, cellular response to hydrogen peroxide
- SWC4 (YGR002C), Swc4p: microarray RNA expression level, cellular response to hydrogen peroxide
- TFG2 (YGR005C), transcription factor IIF subunit TFG2: microarray RNA expression level, cellular response to hydrogen peroxide
- SEC9 (YGR009C), Sec9p: microarray RNA expression level, cellular response to hydrogen peroxide
- YGR022C: microarray RNA expression level
- CAX4 (YGR036C), dolichyldiphosphatase: microarray RNA expression level, cellular response to hydrogen peroxide
- CTT1 (YGR088W), catalase T: microarray RNA expression level
- UTP22 (YGR090W), rRNA-processing protein UTP22: microarray RNA expression level, cellular response to hydrogen peroxide
- ESP1 (YGR098C), separase: microarray RNA expression level, cellular response to hydrogen peroxide
- CLB1 (YGR108W), B-type cyclin CLB1: microarray RNA expression level, cellular response to hydrogen peroxide
- YGR117C, uncharacterized protein: microarray RNA expression level, cellular response to hydrogen peroxide
- YGR122W, uncharacterized protein: microarray RNA expression level, cellular response to hydrogen peroxide
- YGR130C, uncharacterized protein: microarray RNA expression level, cellular response to hydrogen peroxide
- LSB1 (YGR136W), Lsb1p: microarray RNA expression level, cellular response to hydrogen peroxide
- GPC1 (YGR149W), glycerophosphocholine acyltransferase: microarray RNA expression level, cellular response to hydrogen peroxide
- PEX35 (YGR168C), Pex35p: microarray RNA expression level, cellular response to hydrogen peroxide
- MVB12 (YGR206W), ubiquitin-binding ESCRT-I subunit protein MVB12: microarray RNA expression level, cellular response to hydrogen peroxide
- PET54 (YGR222W), Pet54p: microarray RNA expression level, cellular response to hydrogen peroxide
- SMI1 (YGR229C), Smi1p: microarray RNA expression level, cellular response to hydrogen peroxide
- PHO81 (YGR233C), Pho81p: chromatin immunoprecipitation-chip
- YHB1 (YGR234W), flavohemoglobin: chromatin immunoprecipitation-chip
- YGR237C, uncharacterized protein: microarray RNA expression level, cellular response to hydrogen peroxide
- PEX21 (YGR239C), Pex21p: microarray RNA expression level, cellular response to hydrogen peroxide
- AIM17 (YHL021C), Aim17p: microarray RNA expression level
- SBP1 (YHL034C), Sbp1p: microarray RNA expression level, cellular response to hydrogen peroxide
- VMR1 (YHL035C), putative ATP-binding cassette multidrug transporter VMR1: microarray RNA expression level, cellular response to hydrogen peroxide
- YSC84 (YHR016C), Ysc84p: microarray RNA expression level, cellular response to hydrogen peroxide
- RPF1 (YHR088W), rRNA-binding ribosome biosynthesis protein RPF1: microarray RNA expression level, cellular response to hydrogen peroxide
- HXT5 (YHR096C), hexose transporter HXT5: microarray RNA expression level, cellular response to hydrogen peroxide
- SBE22 (YHR103W), Sbe22p: microarray RNA expression level, cellular response to hydrogen peroxide
- CDC12 (YHR107C), septin CDC12: microarray RNA expression level, cellular response to hydrogen peroxide
- UBA4 (YHR111W), Uba4p: microarray RNA expression level, cellular response to hydrogen peroxide
- EPT1 (YHR123W), bifunctional diacylglycerol cholinephosphotransferase/ethanolaminephosphotransferase: microarray RNA expression level, cellular response to hydrogen peroxide
- FUR1 (YHR128W), uracil phosphoribosyltransferase: microarray RNA expression level, cellular response to hydrogen peroxide
- ARO9 (YHR137W), aromatic-amino-acid:2-oxoglutarate transaminase: microarray RNA expression level, cellular response to hydrogen peroxide
- CRP1 (YHR146W), Crp1p: microarray RNA expression level, cellular response to hydrogen peroxide
- RPN10 (YHR200W), proteasome regulatory particle base subunit RPN10: microarray RNA expression level, cellular response to hydrogen peroxide
- YHR210C, aldose 1-epimerase superfamily protein: microarray RNA expression level, cellular response to hydrogen peroxide
- FIS1 (YIL065C), Fis1p: microarray RNA expression level, cellular response to hydrogen peroxide
- RNR3 (YIL066C), ribonucleotide-diphosphate reductase subunit RNR3: microarray RNA expression level, cellular response to hydrogen peroxide
- FMC1 (YIL098C), Fmc1p: microarray RNA expression level, cellular response to hydrogen peroxide
- RRT14 (YIL127C), Rrt14p: microarray RNA expression level, cellular response to hydrogen peroxide
- OM45 (YIL136W), Om45p: microarray RNA expression level, cellular response to hydrogen peroxide
- GUT2 (YIL155C), glycerol-3-phosphate dehydrogenase: microarray RNA expression level, cellular response to hydrogen peroxide
- YIR020C, uncharacterized protein: microarray RNA expression level, cellular response to hydrogen peroxide
- ICS3 (YJL077C), Ics3p: microarray RNA expression level, cellular response to hydrogen peroxide
- LSB6 (YJL100W), 1-phosphatidylinositol 4-kinase LSB6: chromatin immunoprecipitation-chip
- GSH1 (YJL101C), glutamate--cysteine ligase: chromatin immunoprecipitation-chip
- UTR1 (YJR049C), NADH/NAD(+) kinase: microarray RNA expression level, cellular response to hydrogen peroxide
- YJR115W, uncharacterized protein: microarray RNA expression level, cellular response to hydrogen peroxide
- DID4 (YKL002W), ESCRT-III subunit protein DID4: microarray RNA expression level, cellular response to hydrogen peroxide
- PTM1 (YKL039W), Ptm1p: microarray RNA expression level, cellular response to hydrogen peroxide; chromatin immunoprecipitation-chip
- NFU1 (YKL040C), Nfu1p: chromatin immunoprecipitation-chip
- SRX1 (YKL086W), sulfiredoxin: chromatin immunoprecipitation-chip
- CYT2 (YKL087C), cytochrome c1 heme lyase CYT2: chromatin immunoprecipitation-chip
- HSL1 (YKL101W), protein kinase HSL1: chromatin immunoprecipitation-chip
- APE1 (YKL103C), metalloaminopeptidase APE1: chromatin immunoprecipitation-chip
- RPT1 (YKL145W), proteasome regulatory particle base subunit RPT1: microarray RNA expression level, cellular response to hydrogen peroxide
- URA1 (YKL216W), dihydroorotate dehydrogenase: microarray RNA expression level, cellular response to hydrogen peroxide
- FMP46 (YKR049C), putative redox protein: microarray RNA expression level, cellular response to hydrogen peroxide
- MRS4 (YKR052C), Fe(2+) transporter: chromatin immunoprecipitation-chip
- DRE2 (YKR071C), electron carrier DRE2: chromatin immunoprecipitation-chip
- KNS1 (YLL019C), serine/threonine protein kinase KNS1: microarray RNA expression level, cellular response to hydrogen peroxide
- PAU17 (YLL025W), seripauperin PAU17: microarray RNA expression level, cellular response to hydrogen peroxide
- LAM6 (YLR072W), Lam6p: microarray RNA expression level, cellular response to hydrogen peroxide
- XDJ1 (YLR090W), Xdj1p: microarray RNA expression level, cellular response to hydrogen peroxide
- HCR1 (YLR192C), translation initiation factor eIF3 core subunit j: microarray RNA expression level, cellular response to hydrogen peroxide
- YLR257W, uncharacterized protein: microarray RNA expression level, cellular response to hydrogen peroxide
- TMA10 (YLR327C), Tma10p: microarray RNA expression level, cellular response to hydrogen peroxide
- RPS22B (YLR367W), 40S ribosomal protein uS8 RPS22B: microarray RNA expression level, cellular response to hydrogen peroxide
- URA4 (YLR420W), dihydroorotase: microarray RNA expression level, cellular response to hydrogen peroxide
- RPS1A (YLR441C), 40S ribosomal protein eS1 RPS1A: microarray RNA expression level, cellular response to hydrogen peroxide
- SIR3 (YLR442C), chromatin-silencing protein SIR3: microarray RNA expression level
- YML009C-A: microarray RNA expression level, cellular response to hydrogen peroxide
- RCF1 (YML030W), respiratory supercomplex assembly factor RCF1: microarray RNA expression level, cellular response to hydrogen peroxide
- RAD52 (YML032C), recombinase RAD52: microarray RNA expression level, cellular response to hydrogen peroxide
- SUR7 (YML052W), Sur7p: microarray RNA expression level, cellular response to hydrogen peroxide
- DAK1 (YML070W), dihydroxyacetone kinase: microarray RNA expression level, cellular response to hydrogen peroxide
- PRE8 (YML092C), proteasome core particle subunit alpha 2: microarray RNA expression level, cellular response to hydrogen peroxide
- GTR1 (YML121W), Rag GTPase GTR1: microarray RNA expression level, cellular response to hydrogen peroxide
- CCS1 (YMR038C), copper chaperone CCS1: chromatin immunoprecipitation-chip
- SEC14 (YMR079W), phosphatidylinositol/phosphatidylcholine transfer protein SEC14: microarray RNA expression level, cellular response to hydrogen peroxide
- FOL3 (YMR113W), dihydrofolate synthase: microarray RNA expression level, cellular response to hydrogen peroxide
- ALD3 (YMR169C), aldehyde dehydrogenase (NAD(+)) ALD3: microarray RNA expression level, cellular response to hydrogen peroxide
- RPL36A (YMR194W), 60S ribosomal protein eL36 RPL36A: microarray RNA expression level, cellular response to hydrogen peroxide
- YMR196W, uncharacterized protein: microarray RNA expression level, cellular response to hydrogen peroxide
- RPS10B (YMR230W), 40S ribosomal protein eS10 RPS10B: microarray RNA expression level, cellular response to hydrogen peroxide
- GTO3 (YMR251W), omega-class glutathione transferase: microarray RNA expression level, cellular response to hydrogen peroxide
- SAP30 (YMR263W), Sap30p: microarray RNA expression level, cellular response to hydrogen peroxide
- ATM1 (YMR301C), ATP-binding cassette Fe/S cluster precursor transporter ATM1: microarray RNA expression level, cellular response to hydrogen peroxide
- HEF3 (YNL014W), translation elongation factor EF-3: microarray RNA expression level, cellular response to hydrogen peroxide
- FAP1 (YNL023C), Fap1p: microarray RNA expression level, cellular response to hydrogen peroxide
- BCL1 (YNL035C), ribosomal protein chaperone BCL1: microarray RNA expression level, cellular response to hydrogen peroxide
- BDP1 (YNL039W), transcription factor TFIIIB subunit BDP1: microarray RNA expression level, cellular response to hydrogen peroxide
- APJ1 (YNL077W), Apj1p: microarray RNA expression level, cellular response to hydrogen peroxide
- TPM1 (YNL079C), tropomyosin TPM1: microarray RNA expression level, cellular response to hydrogen peroxide
- END3 (YNL084C), End3p: microarray RNA expression level, cellular response to hydrogen peroxide
- PHO23 (YNL097C), Pho23p: microarray RNA expression level, cellular response to hydrogen peroxide
- MET4 (YNL103W), Met4p: microarray RNA expression level, cellular response to hydrogen peroxide
- CYB5 (YNL111C), Cyb5p: microarray RNA expression level, cellular response to hydrogen peroxide
- YNL115C, uncharacterized protein: microarray RNA expression level, cellular response to hydrogen peroxide
- MRP35 (YNL122C), mitochondrial 54S ribosomal protein bL35m MRP35: microarray RNA expression level, cellular response to hydrogen peroxide
- ALF1 (YNL148C), Alf1p: microarray RNA expression level, cellular response to hydrogen peroxide
- RIA1 (YNL163C), GTPase RIA1: microarray RNA expression level, cellular response to hydrogen peroxide
- MDG1 (YNL173C), Mdg1p: microarray RNA expression level, cellular response to hydrogen peroxide
- RIO2 (YNL207W), protein kinase RIO2: microarray RNA expression level, cellular response to hydrogen peroxide
- URE2 (YNL229C), glutathione peroxidase: microarray RNA expression level, cellular response to hydrogen peroxide
- RIM21 (YNL294C), Rim21p: microarray RNA expression level, cellular response to hydrogen peroxide
- KRI1 (YNL308C), Kri1p: microarray RNA expression level, cellular response to hydrogen peroxide
- NRM1 (YNR009W), Nrm1p: microarray RNA expression level, cellular response to hydrogen peroxide
- BUD17 (YNR027W), putative pyridoxal kinase BUD17: microarray RNA expression level, cellular response to hydrogen peroxide
- ABZ1 (YNR033W), 4-amino-4-deoxychorismate synthase: microarray RNA expression level, cellular response to hydrogen peroxide
- SOL1 (YNR034W), Sol1p: microarray RNA expression level, cellular response to hydrogen peroxide
- MSO1 (YNR049C), Mso1p: microarray RNA expression level, cellular response to hydrogen peroxide
- BRE5 (YNR051C), Bre5p: microarray RNA expression level, cellular response to hydrogen peroxide
- BIO5 (YNR056C), Bio5p: microarray RNA expression level, cellular response to hydrogen peroxide
- CSI2 (YOL007C), Csi2p: microarray RNA expression level, cellular response to hydrogen peroxide
- CMK2 (YOL016C), calmodulin-dependent protein kinase CMK2: microarray RNA expression level
- YOL103W-A, gag protein: microarray RNA expression level
- YOL107W, uncharacterized protein: microarray RNA expression level, cellular response to hydrogen peroxide
- MSB4 (YOL112W), Rab GTPase-activating protein MSB4: microarray RNA expression level, cellular response to hydrogen peroxide
- ARG8 (YOL140W), acetylornithine transaminase: microarray RNA expression level, cellular response to hydrogen peroxide
- SGT2 (YOR007C), Sgt2p: microarray RNA expression level, cellular response to hydrogen peroxide
- AKR2 (YOR034C), putative palmitoyltransferase AKR2: microarray RNA expression level, cellular response to hydrogen peroxide
- PEP12 (YOR036W), SNAP receptor PEP12: microarray RNA expression level, cellular response to hydrogen peroxide
- HIR2 (YOR038C), Hir2p: microarray RNA expression level, cellular response to hydrogen peroxide
- NOB1 (YOR056C), rRNA-binding endoribonuclease: microarray RNA expression level, cellular response to hydrogen peroxide
- INP53 (YOR109W), phosphatidylinositol-3-/phosphoinositide 5-phosphatase INP53: microarray RNA expression level, cellular response to hydrogen peroxide
- LEO1 (YOR123C), Paf1-complex subunit LEO1: microarray RNA expression level, cellular response to hydrogen peroxide
- AFI1 (YOR129C), Afi1p: microarray RNA expression level, cellular response to hydrogen peroxide
- BAG7 (YOR134W), GTPase-activating protein BAG7: microarray RNA expression level, cellular response to hydrogen peroxide
- RUP1 (YOR138C), Rup1p: microarray RNA expression level, cellular response to hydrogen peroxide
- TOA1 (YOR194C), transcription initiation factor IIA large subunit: microarray RNA expression level, cellular response to hydrogen peroxide
- RPB10 (YOR210W), DNA-directed RNA polymerase core subunit RPB10: microarray RNA expression level, cellular response to hydrogen peroxide
- DSC3 (YOR223W), Dsc3p: microarray RNA expression level, cellular response to hydrogen peroxide
- GPN2 (YOR262W), GTPase GPN2: microarray RNA expression level, cellular response to hydrogen peroxide
- PAC1 (YOR269W), Pac1p: microarray RNA expression level, cellular response to hydrogen peroxide
- TIM18 (YOR297C), Tim18p: microarray RNA expression level, cellular response to hydrogen peroxide
- NDD1 (YOR372C), Ndd1p: microarray RNA expression level, cellular response to hydrogen peroxide
- FRE3 (YOR381W), ferric-chelate reductase: microarray RNA expression level, cellular response to hydrogen peroxide
- FIT3 (YOR383C), Fit3p: microarray RNA expression level, cellular response to hydrogen peroxide
- YOR385W, uncharacterized protein: microarray RNA expression level
- FEX1 (YOR390W), fluoride transporter: microarray RNA expression level, cellular response to hydrogen peroxide
- HSP33 (YOR391C), glutathione-independent methylglyoxalase family protein: microarray RNA expression level, cellular response to hydrogen peroxide
- MRPS16 (YPL013C), mitochondrial 37S ribosomal protein bS16m MRPS16: microarray RNA expression level, cellular response to hydrogen peroxide
- RPS9A (YPL081W), 40S ribosomal protein uS4 RPS9A: microarray RNA expression level, cellular response to hydrogen peroxide
- SSU1 (YPL092W), Ssu1p: microarray RNA expression level, cellular response to hydrogen peroxide
- PNG1 (YPL096W), peptide-N4-(N-acetyl-beta-glucosaminyl)asparagine amidase: microarray RNA expression level, cellular response to hydrogen peroxide
- DBP1 (YPL119C), putative DEAD-box ATP-dependent RNA helicase DBP1: microarray RNA expression level, cellular response to hydrogen peroxide
- CTI6 (YPL181W), Cti6p: microarray RNA expression level, cellular response to hydrogen peroxide
- APL5 (YPL195W), Apl5p: microarray RNA expression level, cellular response to hydrogen peroxide
- RPL7B (YPL198W), 60S ribosomal protein uL30 RPL7B: microarray RNA expression level, cellular response to hydrogen peroxide
- CIN2 (YPL241C), GTPase-activating protein CIN2: microarray RNA expression level, cellular response to hydrogen peroxide
- IQG1 (YPL242C), Iqg1p: microarray RNA expression level, cellular response to hydrogen peroxide
- SAM4 (YPL273W), S-adenosylmethionine-homocysteine S-methyltransferase SAM4: microarray RNA expression level, cellular response to hydrogen peroxide
- FEX2 (YPL279C), fluoride transporter: microarray RNA expression level, cellular response to hydrogen peroxide
- HSP32 (YPL280W), glutathione-independent methylglyoxalase family protein: microarray RNA expression level, cellular response to hydrogen peroxide
- YME1 (YPR024W), i-AAA protease YME1: microarray RNA expression level, cellular response to hydrogen peroxide
- ARP7 (YPR034W), Arp7p: microarray RNA expression level, cellular response to hydrogen peroxide
- TIP41 (YPR040W), Tip41p: microarray RNA expression level, cellular response to hydrogen peroxide
- TAH18 (YPR048W), NAPDH-dependent diflavin reductase: chromatin immunoprecipitation-chip
- ATG11 (YPR049C), autophagy protein ATG11: microarray RNA expression level, cellular response to hydrogen peroxide
- OPY2 (YPR075C), Opy2p: microarray RNA expression level, cellular response to hydrogen peroxide
- GRS2 (YPR081C), putative glycine--tRNA ligase: microarray RNA expression level, cellular response to hydrogen peroxide
- YPR084W, uncharacterized protein: microarray RNA expression level, cellular response to hydrogen peroxide
- SRP54 (YPR088C), RNA-binding signal recognition particle subunit SRP54: microarray RNA expression level, cellular response to hydrogen peroxide
- ANT1 (YPR128C), Ant1p: microarray RNA expression level, cellular response to hydrogen peroxide
- RRP15 (YPR143W), rRNA-processing protein RRP15: microarray RNA expression level, cellular response to hydrogen peroxide
- MRP2 (YPR166C), mitochondrial 37S ribosomal protein uS14m MRP2: microarray RNA expression level, cellular response to hydrogen peroxide
- JIP5 (YPR169W), Jip5p: microarray RNA expression level, cellular response to hydrogen peroxide
- ATG13 (YPR185W), serine/threonine protein kinase regulatory subunit ATG13: microarray RNA expression level, cellular response to hydrogen peroxide
- OPT2 (YPR194C), Opt2p: microarray RNA expression level, cellular response to hydrogen peroxide
